Organism: Homo sapiens
Source: CORUM
Cell line: Jurkat cell
Purification: coimmunoprecipitation; molecular sieving
Reference: PMID 15209560

Subunits (2):
- CASP8 (caspase 8): Caspase-8
- CFLAR (CASP8 and FADD like apoptosis regulator): CASP8 and FADD-like apoptosis regulator

Complex: CASP8-FLIP(L) complex
FLIP(L) activates caspase-8 by forming a heterodimeric enzyme complex. FLIP(L) (O15519-1) is a splice variant of CFLAR.
Synonyms: CASP8-FLIP complex
Functions: apoptotic process
